# References for The Sanpodo (Spdo) Family (TC 9.B.421)

Medina-Yáñez, I., G.H. Olivares, F. Vega-Macaya, M. Mlodzik, and P. Olguín. (2020). Phosphatidic acid increases Notch signalling by affecting Sanpodo trafficking during Drosophila sensory organ development. Sci Rep 10: 21731.